MNXR172615: reaction in the MetaNetX namespace

Reaction: Human serum albumin + L-kynurenine = HSA-Kynurenine-Complex
Not balanced or not checked.
Compounds:
- Human serum albumin (MNXM1100048; sabiorkM:30675)
- L-kynurenine (MNXM733142; chebi:57959), C10H12N2O3, charge 0, SMILES NC1=CC=CC=C1C(=O)C[C@H]([NH3+])C(=O)[O-]
- HSA-Kynurenine-Complex (MNXM1100049; sabiorkM:30676)

The same reaction in each source database:
- SABIO-RK 14791: L-Kynurenine + Human serum albumin = HSA-Kynurenine-Complex
